Compound: 3-(Methylthio)acryloyl-CoA
KEGG compound C20955
Also called: Methylthioacryloyl-CoA; 3-(Methylsulfanyl)acryloyl-CoA

[Properties]
* Formula: C25H40N7O17P3S2
* Exact mass: 867.1135
* Mol weight: 867.68

[Reactions]
* 3-(Methylthio)acryloyl-CoA + 2 H2O <=> Acetaldehyde + Methanethiol + CoA + CO2 (R10936, EC 4.2.1.155)
* 3-(Methylthio)acryloyl-CoA + H2O <=> 3-Hydroxy-3-(methylthio)propanoyl-CoA (R10945, EC 4.2.1.155)
* 3-(Methylthio)propanoyl-CoA + Acceptor <=> 3-(Methylthio)acryloyl-CoA + Reduced acceptor (R11130, EC 1.3.99.41)

[Pathways]
* Sulfur metabolism (map00920)
* Metabolic pathways (map01100)
* Microbial metabolism in diverse environments (map01120)

[Modules]
* Dimethylsulfoniopropionate (DMSP) degradation, demethylation pathway, DMSP => methanethiol (M00990)

[Cross-references]
* PubChem: 254741416
* PDB-CCD: 1GZ[PDBj]
